Regulon: MetR regulon
Species: Moritella sp. PE36
Database: RegPrecise 3
Biological process: Methionine biosynthesis
Effector: Homocysteine
Regulator family: LysR
Regulator locus tag: PE36_01280
Regulog: MetR - Psychromonadaceae/Aeromonadales
Regulator type: Transcription factor
Regulation mode: repressor (activator)
Size: 2 genes in 2 operons
Method: comparative genomics reconstruction; positions are relative to the first gene's start codon

Regulated operons:
Operon metE
  Sites: CATCAATTAATTTCAAC at -157 (score 4.3); TATGAATTTGATTCATG at -126 (score 5.3)
  metE (PE36_01285): 5-methyltetrahydropteroyltriglutamate--homocysteine methyltransferase (EC 2.1.1.14)
Operon metR
  Sites: CATGAATCAAATTCATA at -94 (score 4.8); GTTGAAATTAATTGATG at -63 (score 4.3)
  metR (PE36_01280): Homocysteine-responsive transcriptional regulator of methionine metabolism, LysR family
